L-isoleucine biosynthesis in Delftia acidovorans (strain DSM 14801 / SPH-1)

Class: Amino-acid biosynthesis

Sub-pathway: L-isoleucine from 2-oxobutanoate
Step 2 of 4: Ketol-acid reductoisomerase (NADP(+)), gene ilvC (Daci_4865), UniProt A9BME9, EC 1.1.1.86
  (2R)-2,3-dihydroxy-3-methylbutanoate + NADP(+) = (2S)-2-acetolactate + NADPH + H(+) [RHEA:22068]
  (2R,3R)-2,3-dihydroxy-3-methylpentanoate + NADP(+) = (S)-2-ethyl-2-hydroxy-3-oxobutanoate + NADPH + H(+) [RHEA:13493]
  Cofactors: Mg(2+)
  Evidence for the pathway: by sequence model
